Reaction: N1-hydroxy-N1-succinylcadaverine:N1-hydroxy-N1-succinylcadaverine ligase
KEGG reaction R13320

[Equation]
2 ATP + 2 N1-Hydroxy-N1-succinylcadaverine <=> 2 AMP + 2 Diphosphate + Bisucaberin

[Compounds]
ATP (C00002, C10H16N5O13P3)
Diphosphate (C00013, H4P2O7)
AMP (C00020, C10H14N5O7P)
N1-Hydroxy-N1-succinylcadaverine (C22915, C9H18N2O4)
Bisucaberin (C22917, C18H32N4O6)

[Enzymes]
bisucaberin synthase (EC 6.3.2.64)

[Orthologs]
bisucaberin synthase / N-hydroxy-cadaverine acylase (bibC, K28685)

[Comment]
two-step reaction (see R13318+R13319)
